Recent Progress on Rapid Lateral Flow Assay-Based Early Diagnosis of COVID-19
Recent Progress on Rapid Lateral Flow Assay-Based Early Diagnosis of COVID-19. Ying Zhang, et al. Front Bioeng Biotechnol. 2022;10:866368. PMC9111179, F2

Schematic illustration of the process of SARS-CoV-2 infecting the host and its life cycle. The receptor binding domain (RBD) of S protein of SARS-CoV-2 mediates the infection by binding to angiotensin-converting enzyme 2 (ACE2) receptors on the surface of host cells (). The virus enters the cell by endocytosis, and then releases the RNA genome. Subsequently, the specific sequence translate polyprotein (pp)1a/1ab are translated to the polyprotein pp1a and pp1ab, respectively. Pp1a and pp1ab are self-cleaved into 16 nonstructural proteins (nsps) by proteolysis (). The nsps coalesce to form replicase/transcriptase complexes containing multiple enzymes. Within the complexes, the offspring RNA is transcribed, which is used as sub-RNA to translate the structural proteins (E, N, M, S) and some auxiliary proteins of the virus (). Then, the structural proteins enter the Golgi intermediate region of the endoplasmic reticulum along the secretory pathway to complete self-assembly. Meanwhile, the replicated RNA copies bind to N protein to form a ribonucleoprotein complex. Through the intake of ribonucleoprotein complex by the viral vesicles, the matured viruses are formed and then released outside the cell.
